Anteisoheptadecanoyllipoteichoic acid (n=24), linked, D-alanine substituted (cpd15777) in ModelSEED biochemistry

formula C193H356N24O159P24, charge -24, mass 6296.0

Formed in:
- 24 ATP + 24 D-Alanine + Anteisoheptadecanoyllipoteichoic acid (n=24), linked, unsubstituted <=> 24 PPi + 24 AMP + 24 H+ + Anteisoheptadecanoyllipoteichoic acid (n=24), linked, D-alanine substituted (rxn10320)
Consumed in:
- 0.004866 Palmitoyllipoteichoic acid (n=24), linked, unsubstituted + 0.001122 Myristoyllipoteichoic acid (n=24), linked, unsubstituted + 0.001761 Stearoyllipoteichoic acid (n=24), linked, unsubstituted + 0.003687 Isoheptadecanoyllipoteichoic acid (n=24), linked, unsubstituted + 0.008667 Anteisoheptadecanoyllipoteichoic acid (n=24), linked, unsubstituted + 0.0005365 Isotetradecanoyllipoteichoic acid (n=24), linked, unsubstituted + 0.009356 Isopentadecanoyllipoteichoic acid (n=24), linked, unsubstituted + 0.01585 Anteisopentadecanoyllipoteichoic acid (n=24), linked, unsubstituted + 0.002264 Isohexadecanoyllipoteichoic acid (n=24), linked, unsubstituted + 0.002269 Palmitoyllipoteichoic acid (n=24), linked, glucose substituted + 0.0005201 Myristoyllipoteichoic acid (n=24), linked, glucose substituted + 0.0008257 Stearoyllipoteichoic acid (n=24), linked, glucose substituted + 0.001724 Isoheptadecanoyllipoteichoic acid (n=24), linked, glucose substituted + 0.004053 Anteisoheptadecanoyllipoteichoic acid (n=24), linked, glucose substituted + 0.0002488 Isotetradecanoyllipoteichoic acid (n=24), linked, glucose substituted + 0.00435 Isopentadecanoyllipoteichoic acid (n=24), linked, glucose substituted + 0.00737 Anteisopentadecanoyllipoteichoic acid (n=24), linked, glucose substituted + 0.001056 Isohexadecanoyllipoteichoic acid (n=24), linked, glucose substituted + 0.002032 Palmitoyllipoteichoic acid (n=24), linked, N-acetyl-D-glucosamine + 0.0004655 Myristoyllipoteichoic acid (n=24), linked, N-acetyl-D-glucosamine + 0.0007401 Stearoyllipoteichoic acid (n=24), linked, N-acetyl-D-glucosamine + 0.001545 Isoheptadecanoyllipoteichoic acid (n=24), linked, N-acetyl-D-glucosamine + 0.003631 Anteisoheptadecanoyllipoteichoic acid (n=24), linked, N-acetyl-D-glucosamine + 0.0002227 Isotetradecanoyllipoteichoic acid (n=24), linked, N-acetyl-D-glucosamine + 0.003895 Isopentadecanoyllipoteichoic acid (n=24), linked, N-acetyl-D-glucosamine + 0.006599 Anteisopentadecanoyllipoteichoic acid (n=24), linked, N-acetyl-D-glucosamine + 0.0009457 Isohexadecanoyllipoteichoic acid (n=24), linked, N-acetyl-D-glucosamine + 0.006441 Palmitoyllipoteichoic acid (n=24), linked, D-alanine substituted + 0.00148 Myristoyllipoteichoic acid (n=24), linked, D-alanine substituted + 0.002339 Stearoyllipoteichoic acid (n=24), linked, D-alanine substituted + 0.004889 Isoheptadecanoyllipoteichoic acid (n=24), linked, D-alanine substituted + 0.01149 Anteisoheptadecanoyllipoteichoic acid (n=24), linked, D-alanine substituted + 0.0007078 Isotetradecanoyllipoteichoic acid (n=24), linked, D-alanine substituted + 0.01236 Isopentadecanoyllipoteichoic acid (n=24), linked, D-alanine substituted + 0.02094 Anteisopentadecanoyllipoteichoic acid (n=24), linked, D-alanine substituted + 0.002997 Isohexadecanoyllipoteichoic acid (n=24), linked, D-alanine substituted <=> Lipoteichoic acid content (rxn10200)
- 7.94e-05 Anteisoheptadecanoyllipoteichoic acid (n=24), linked, D-alanine substituted + 8.01e-05 Anteisopentadecanoyllipoteichoic acid (n=24), linked, D-alanine substituted <=> Anteisobranched, D-alanine lipoteichoic acid (rxn12482)